U3 small nucleolar RNA-associated protein 12
KEGG ortholog K14556
Symbol: DIP2, UTP12, WDR3

Pathways:
Ribosome biogenesis in eukaryotes (map03008)

Functional classification:
KEGG Orthology (KO) > Brite Hierarchies > Protein families: genetic information processing > Ribosome biogenesis
Ribosome biogenesis > Eukaryotic type > 90S particles > U3 small nucleolar RNA-associated proteins

Genes in model organisms:
Homo sapiens (human): WDR3
Mus musculus (house mouse): Wdr3
Drosophila melanogaster (fruit fly): CG8064
Caenorhabditis elegans (nematode): F13H8.2
Saccharomyces cerevisiae (budding yeast): DIP2
Arabidopsis thaliana (thale cress): AT3G21540
Rattus norvegicus (rat): Wdr3
Danio rerio (zebrafish): wdr3
Schizosaccharomyces pombe (fission yeast): dip2
Oryza sativa japonica (Japanese rice): 4331644

References:
Dragon F et al. A large nucleolar U3 ribonucleoprotein required for 18S ribosomal RNA biogenesis. Nature 417:967-70 (2002) doi:10.1038/nature00769
